dimethylsqualene (cpd24259) in ModelSEED biochemistry

formula C32H54, charge 0, mass 438.0; SMILES C=C(C)C(C)CC/C(C)=C\CC/C(C)=C/CC/C=C(/C)CC/C=C(\C)CCC(C)C(=C)C; InChIKey LYHFPFHWBXEUPX-UUAIHUMISA-N

Synonyms: 3,22-dimethyl-1,2,23,24-tetradehydro-2,3,22,23-tetrahydrosqualene

MetaCyc CPD-14264

Formed in:
- S-Adenosyl-L-methionine + monomethylsqualene <=> S-Adenosyl-homocysteine + H+ + dimethylsqualene (rxn23543, EC 2.1.1.-)
- 2 S-Adenosyl-L-methionine + Supraene => 2 S-Adenosyl-homocysteine + 2 H+ + dimethylsqualene (rxn42957, EC 2.1.1.262)